# Deafness, autosomal dominant
KEGG disease H00604
Category: Nervous system disease

Hereditary deafness is divided into syndromic forms (in which hearing loss is associated with a variety of other anomalies) and non-syndromic forms. Non-syndromic forms are responsible for 70% of the cases of hereditary etiology and syndromic cases represent 30% of them. Among the forms of heritage, autosomal-recessive inheritance is the most frequent one (75%-85%), followed by autosomal-dominant inheritance (12-13%) and X-linked or mitochondrial, with 2-3% of the cases of non-syndromic hearing loss. Autosomal-dominant forms of deafness are usually post-lingual and progressive. Dominant mutations may be consistent with initial function and subsequent hearing loss owing to accumulation of pathology.

Genes
(DFNA1) DIAPH1 (diaphanous related formin 1)
(DFNA2A) KCNQ4 (potassium voltage-gated channel subfamily Q member 4)
(DFNA2B) GJB3 (gap junction protein beta 3)
(DFNA3A) GJB2 (gap junction protein beta 2)
(DFNA3B) GJB6 (gap junction protein beta 6)
(DFNA4A) MYH14 (myosin heavy chain 14)
(DFNA4B) CEACAM16 (CEA cell adhesion molecule 16, tectorial membrane component)
(DFNA5) GSDME (gasdermin E)
(DFNA6/14/38) WFS1 (wolframin ER transmembrane glycoprotein)
(DFNA7) LMX1A (LIM homeobox transcription factor 1 alpha)
(DFNA8/12) TECTA (tectorin alpha)
(DFNA9) COCH (cochlin)
(DFNA10) EYA4 (EYA transcriptional coactivator and phosphatase 4)
(DFNA11) MYO7A (myosin VIIA)
(DFNA13) COL11A2 (collagen type XI alpha 2 chain)
(DFNA15) POU4F3 (POU class 4 homeobox 3)
(DFNA17) MYH9 (myosin heavy chain 9)
(DFNA20/26) ACTG1 (actin gamma 1)
(DFNA21) RIPOR2 (RHO family interacting cell polarization regulator 2)
(DFNA22) MYO6 (myosin VI)
(DFNA23) SIX1 (SIX homeobox 1)
(DFNA25) SLC17A8 (solute carrier family 17 member 8)
(DFNA27) REST (RE1 silencing transcription factor)
(DFNA28) GRHL2 (grainyhead like transcription factor 2)
(DFNA34) NLRP3 (NLR family pyrin domain containing 3)
(DFNA36) TMC1 (transmembrane channel like 1)
(DFNA37) COL11A1 (collagen type XI alpha 1 chain)
(DFNA39) DSPP (dentin sialophosphoprotein)
(DFNA40) CRYM (crystallin mu)
(DFNA41) P2RX2 (purinergic receptor P2X 2)
(DFNA44) CCDC50 (coiled-coil domain containing 50)
(DFNA50) MIR96 (microRNA 96)
(DFNA55) TECTB (tectorin beta)
(DFNA56) TNC (tenascin C)
(DFNA64) DIABLO (diablo IAP-binding mitochondrial protein)
(DFNA65) TBC1D24 (TBC1 domain family member 24)
(DFNA66) CD164 (CD164 molecule)
(DFNA67) OSBPL2 (oxysterol binding protein like 2)
(DFNA68) HOMER2 (homer scaffold protein 2)
(DFNA69) KITLG (KIT ligand)
(DFNA70) MCM2 (minichromosome maintenance complex component 2)
(DFNA71) DMXL2 (Dmx like 2)
(DFNA72) SLC44A4 (solute carrier family 44 member 4)
(DFNA73) PTPRQ (protein tyrosine phosphatase receptor type Q)
(DFNA74) PDE1C (phosphodiesterase 1C)
(DFNA75) TRRAP (transformation/transcription domain associated protein)
(DFNA76) PLS1 (plastin 1)
(DFNA77) ABCC1 (ATP binding cassette subfamily C member 1 (ABCC1 blood group))
(DFNA78) SLC12A2 (solute carrier family 12 member 2)
(DFNA79) SCD5 (stearoyl-CoA desaturase 5)
(DFNA80) GREB1L (GREB1 like retinoic acid receptor coactivator)
(DFNA81) ELMOD3 (ELMO domain containing 3)
(DFNA82) ATP2B2 (ATPase plasma membrane Ca2+ transporting 2)
(DFNA83) MAP1B (microtubule associated protein 1B)
(DFNA84) ATP11A (ATPase phospholipid transporting 11A)
(DFNA85) USP48 (ubiquitin specific peptidase 48)
(DFNA86) THOC1 (THO complex subunit 1)
(DFNA87) PI4KB (phosphatidylinositol 4-kinase beta)
(DFNA88) EPHA10 (EPH receptor A10)
(DFNA89) ATOH1 (atonal bHLH transcription factor 1)
(DFNA90) MYO3A (myosin IIIA)
(DFNA91) ESPN (espin)

Pathways
Calcium signaling pathway (hsa04020)
Cytoskeleton in muscle cells (hsa04820)
Glutamatergic synapse (hsa04724)
Neuroactive ligand signaling (hsa04082)
IGSF CAM signaling (hsa04517)
Integrin signaling (hsa04518)
Cadherin signaling (hsa04519)

Networks
Double-strand break repair (nt06506)
DNA replication (nt06509)
NLR signaling (nt06521)
Calcium signaling (nt06528)
Efferocytosis (nt06535)
Cobalamin transport and metabolism (nt06538)
Cytoskeleton in muscle cells (nt06539)
Cytoskeleton in neurons (nt06541)
Neuroactive ligand signaling (nt06544)
IgSF CAM signaling (nt06546)
Spliceosome (nt06547)
Integrin signaling (nt06548)
Cadherin signaling (nt06549)
Lysosome (nt06551)

Subgroups
Bilateral sudden sensorineural hearing loss

Classification
Human diseases in ICD-11 classification > 10 Diseases of the ear or mastoid process > Disorders with hearing impairment > AB50  Congenital hearing impairment
Pathway-based classification of diseases > Cofactor/vitamin metabolism > nt06538  Cobalamin transport and metabolism
Pathway-based classification of diseases > Replication, repair and transcription > nt06509  DNA replication
Pathway-based classification of diseases > Replication, repair and transcription > nt06506  Double-strand break repair
Pathway-based classification of diseases > Replication, repair and transcription > nt06547  Spliceosome
Pathway-based classification of diseases > Signal transduction > nt06528  Calcium signaling
Pathway-based classification of diseases > Signal transduction > nt06544  Neuroactive ligand signaling
Pathway-based classification of diseases > Cellular processes > nt06546  IgSF CAM signaling
Pathway-based classification of diseases > Cellular processes > nt06548  Integrin signaling
Pathway-based classification of diseases > Cellular processes > nt06549  Cadherin signaling
Pathway-based classification of diseases > Cellular processes > nt06535  Efferocytosis
Pathway-based classification of diseases > Cellular processes > nt06551  Lysosome
Pathway-based classification of diseases > Cellular processes > nt06539  Cytoskeleton in muscle cells
Pathway-based classification of diseases > Cellular processes > nt06541  Cytoskeleton in neurons
Pathway-based classification of diseases > Immune system > nt06521  NLR signaling

Cross-references
ICD-11: AB50
MeSH: C565121 C567441 C567214 C567277 C567215 C563460 C563410 C563421 C563321 C563335 C563354 C563353 C563295 C566612 C563421 C566545 C565832 C535507 C565267 C565754 C564634 C538197 C565357 C565239 C565319 C563890 C564706 C563888 C564675 C564272 C564246 C564399 C563885 C564322 C564250 C564348 C566495 C567216
OMIM: 124900 600101 612644 601544 612643 600652 614614 600994 600965 601412 601543 601369 601316 601317 601868 602459 603622 604717 607017 606346 605192 605583 612431 608641 606705 605594 616357 608224 607453 613074 621728 615629 614152 616044 616969 616340 616707 616697 616968 617605 617606 617663 618140 618778 618787 618915 617772 618533 619081 619086 619274 619500 619804 619808 619810 620227 620280 620281 620283 620284 620722 621556

References
Petersen MB. Non-syndromic autosomal-dominant deafness. Clin Genet 62:1-13 (2002) doi:10.1034/j.1399-0004.2002.620101.x
Piatto VB et al. Molecular genetics of non-syndromic deafness. Braz J Otorhinolaryngol 71:216-23 (2005) doi:10.1590/S0034-72992005000200016
Bitner-Glindzicz M. Hereditary deafness and phenotyping in humans. Br Med Bull 63:73-94 (2002) doi:10.1093/bmb/63.1.73
Hone SW and Smith RJ. Genetics of hearing impairment. Semin Neonatol 6:531-41 (2001) doi:10.1053/siny.2001.0094
Neuhaus C et al. Extension of the clinical and molecular phenotype of DIAPH1-associated autosomal dominant hearing loss (DFNA1). Clin Genet 91:892-901 (2017) PMID:27808407 [DFNA1]
Arnett J et al. Autosomal dominant progressive sensorineural hearing loss due to a novel mutation in the KCNQ4 gene. Arch Otolaryngol Head Neck Surg 137:54-9 (2011) PMID:21242547 [DFNA2A]
Xia JH et al. Mutations in the gene encoding gap junction protein beta-3 associated with autosomal dominant hearing impairment. Nat Genet 20:370-3 (1998) PMID:9843210 [DFNA2B]
Richard G et al. Functional defects of Cx26 resulting from a heterozygous missense mutation in a family with dominant deaf-mutism and palmoplantar keratoderma. Hum Genet 103:393-9 (1998) PMID:9856479 [DFNA3A]
Grifa A et al. Mutations in GJB6 cause nonsyndromic autosomal dominant deafness at DFNA3 locus. Nat Genet 23:16-8 (1999) PMID:10471490 [DFNA3B]
Donaudy F et al. Nonmuscle myosin heavy-chain gene MYH14 is expressed in cochlea and mutated in patients affected by autosomal dominant hearing impairment (DFNA4). Am J Hum Genet 74:770-6 (2004) PMID:15015131 [DFNA4A]
Wang H et al. Exome sequencing identifies a novel CEACAM16 mutation associated with autosomal dominant nonsyndromic hearing loss DFNA4B in a Chinese family. J Hum Genet 60:119-126 (2015) PMID:25589040 [DFNA4B]
Booth KT et al. Exonic mutations and exon skipping: Lessons learned from DFNA5. Hum Mutat 39:433-440 (2018) PMID:29266521 [DFNA5]
Young TL et al. Non-syndromic progressive hearing loss DFNA38 is caused by heterozygous missense mutation in the Wolfram syndrome gene WFS1. Hum Mol Genet 10:2509-14 (2001) PMID:11709538 [DFNA6/14/38]
Wesdorp M et al. Heterozygous missense variants of LMX1A lead to nonsyndromic hearing impairment and vestibular dysfunction. Hum Genet 137:389-400 (2018) PMID:29754270 [DFNA7]
Verhoeven K et al. Mutations in the human alpha-tectorin gene cause autosomal dominant non-syndromic hearing impairment. Nat Genet 19:60-2 (1998) PMID:9590290 [DFNA8/12]
Manolis EN et al. A gene for non-syndromic autosomal dominant progressive postlingual sensorineural hearing loss maps to chromosome 14q12-13. Hum Mol Genet 5:1047-50 (1996) PMID:8817345 [DFNA9]
Wayne S et al. Mutations in the transcriptional activator EYA4 cause late-onset deafness at the DFNA10 locus. Hum Mol Genet 10:195-200 (2001) PMID:11159937 [DFNA10]
Liu XZ et al. Autosomal dominant non-syndromic deafness caused by a mutation in the myosin VIIA gene. Nat Genet 17:268-9 (1997) PMID:9354784 [DFNA11]
McGuirt WT et al. Mutations in COL11A2 cause non-syndromic hearing loss (DFNA13). Nat Genet 23:413-9 (1999) PMID:10581026 [DFNA13]
Kim HJ et al. SNP linkage analysis and whole exome sequencing identify a novel POU4F3 mutation in autosomal dominant late-onset nonsyndromic hearing loss (DFNA15). PLoS One 8:e79063 (2013) PMID:24260153 [DFNA15]
Verver E et al. R705H mutation of MYH9 is associated with MYH9-related disease and not only with non-syndromic deafness DFNA17. Clin Genet 88:85-9 (2015) PMID:24890873 [DFNA17]
Zhu M et al. Mutations in the gamma-actin gene (ACTG1) are associated with dominant progressive deafness (DFNA20/26). Am J Hum Genet 73:1082-91 (2003) PMID:13680526 [DFNA20/26]
de Bruijn SE et al. A RIPOR2 in-frame deletion is a frequent and highly penetrant cause of adult-onset hearing loss. J Med Genet jmedgenet-2020-106863 (2020) PMID:32631815 [DFNA21]
Melchionda S et al. MYO6, the human homologue of the gene responsible for deafness in Snell's waltzer mice, is mutated in autosomal dominant nonsyndromic hearing loss. Am J Hum Genet 69:635-40 (2001) PMID:11468689 [DFNA22]
Ruf RG et al. SIX1 mutations cause branchio-oto-renal syndrome by disruption of EYA1-SIX1-DNA complexes. Proc Natl Acad Sci U S A 101:8090-5 (2004) PMID:15141091 [DFNA23]
Ruel J et al. Impairment of SLC17A8 encoding vesicular glutamate transporter-3, VGLUT3, underlies nonsyndromic deafness DFNA25 and inner hair cell dysfunction in null mice. Am J Hum Genet 83:278-92 (2008) PMID:18674745 [DFNA25]
Nakano Y et al. Defects in the Alternative Splicing-Dependent Regulation of REST Cause Deafness. Cell 174:536-548.e21 (2018) PMID:29961578 [DFNA27]
Han Y et al. Grhl2 deficiency impairs otic development and hearing ability in a zebrafish model of the progressive dominant hearing loss DFNA28. Hum Mol Genet 20:3213-26 (2011) PMID:21610158 [DFNA28]
Nakanishi H et al. NLRP3 mutation and cochlear autoinflammation cause syndromic and nonsyndromic hearing loss DFNA34 responsive to anakinra therapy. Proc Natl Acad Sci U S A 114:E7766-E7775 (2017) PMID:28847925 [DFNA34]
Hilgert N et al. Mutation analysis of TMC1 identifies four new mutations and suggests an additional deafness gene at loci DFNA36 and DFNB7/11. Clin Genet 74:223-32 (2008) PMID:18616530 [DFNA36]
Booth KT et al. Splice-altering variant in COL11A1 as a cause of nonsyndromic hearing loss DFNA37. Genet Med 21:948-954 (2019) PMID:30245514 [DFNA37]
Xiao S et al. Dentinogenesis imperfecta 1 with or without progressive hearing loss is associated with distinct mutations in DSPP. Nat Genet 27:201-4 (2001) PMID:11175790 [DFNA39]
Abe S et al. Identification of CRYM as a candidate responsible for nonsyndromic deafness, through cDNA microarray analysis of human cochlear and vestibular tissues. Am J Hum Genet 72:73-82 (2003) PMID:12471561 [DFNA40]
Faletra F et al. A novel P2RX2 mutation in an Italian family affected by autosomal dominant nonsyndromic hearing loss. Gene 534:236-9 (2014) PMID:24211385 [DFNA41]
Modamio-Hoybjor S et al. A mutation in CCDC50, a gene encoding an effector of epidermal growth factor-mediated cell signaling, causes progressive hearing loss. Am J Hum Genet 80:1076-89 (2007) PMID:17503326 [DFNA44]
Solda G et al. A novel mutation within the MIR96 gene causes non-syndromic inherited hearing loss in an Italian family by altering pre-miRNA processing. Hum Mol Genet 21:577-85 (2012) PMID:22038834 [DFNA50]
Hale EB et al. TECTB Variants Reveal Tectorial Membrane Vulnerability in Dominant Non-Syndromic Hearing Loss. Adv Sci (Weinh) e77543 (2026) PMID:42702881 [DFNA55]
Zhao Y et al. Exome sequencing and linkage analysis identified tenascin-C (TNC) as a novel causative gene in nonsyndromic hearing loss. PLoS One 8:e69549 (2013) PMID:23936043 [DFNA56]
Cheng J et al. Functional mutation of SMAC/DIABLO, encoding a mitochondrial proapoptotic protein, causes human progressive hearing loss DFNA64. Am J Hum Genet 89:56-66 (2011) PMID:21722859 [DFNA64]
Azaiez H et al. TBC1D24 mutation causes autosomal-dominant nonsyndromic hearing loss. Hum Mutat 35:819-23 (2014) PMID:24729539 [DFNA65]
Nyegaard M et al. A Novel Locus Harbouring a Functional CD164 Nonsense Mutation Identified in a Large Danish Family with Nonsyndromic Hearing Impairment. PLoS Genet 11:e1005386 (2015) PMID:26197441 [DFNA66]
Thoenes M et al. OSBPL2 encodes a protein of inner and outer hair cell stereocilia and is mutated in autosomal dominant hearing loss (DFNA67). Orphanet J Rare Dis 10:15 (2015) PMID:25759012 [DFNA67]
Azaiez H et al. HOMER2, a stereociliary scaffolding protein, is essential for normal hearing in humans and mice. PLoS Genet 11:e1005137 (2015) PMID:25816005 [DFNA68]
Zazo Seco C et al. Allelic Mutations of KITLG, Encoding KIT Ligand, Cause Asymmetric and Unilateral Hearing Loss and Waardenburg Syndrome Type 2. Am J Hum Genet 97:647-60 (2015) PMID:26522471 [DFNA69]
Gao J et al. Whole Exome Sequencing Identified MCM2 as a Novel Causative Gene for Autosomal Dominant Nonsyndromic Deafness in a Chinese Family. PLoS One 10:e0133522 (2015) PMID:26196677 [DFNA70]
Chen DY et al. A dominant variant in DMXL2 is linked to nonsyndromic hearing loss. Genet Med 19:553-558 (2017) PMID:27657680 [DFNA71]
Ma Z et al. SLC44A4 mutation causes autosomal dominant hereditary postlingual non-syndromic mid-frequency hearing loss. Hum Mol Genet 26:383-394 (2017) PMID:28013291 [DFNA72]
Eisenberger T et al. A C-terminal nonsense mutation links PTPRQ with autosomal-dominant hearing loss, DFNA73. Genet Med 20:614-621 (2018) PMID:29309402 [DFNA73]
Wang L et al. A dominant variant in the PDE1C gene is associated with nonsyndromic hearing loss. Hum Genet 137:437-446 (2018) PMID:29860631 [DFNA74]
Xia W et al. Novel TRRAP mutation causes autosomal dominant non-syndromic hearing loss. Clin Genet 96:300-308 (2019) PMID:31231791 [DFNA75]
Schrauwen I et al. Hearing impairment locus heterogeneity and identification of PLS1 as a new autosomal dominant gene in Hungarian Roma. Eur J Hum Genet 27:869-878 (2019) PMID:30872814 [DFNA76]
Li M et al. Extrusion pump ABCC1 was first linked with nonsyndromic hearing loss in humans by stepwise genetic analysis. Genet Med 21:2744-2754 (2019) PMID:31273342 [DFNA77]
Mutai H et al. Variants encoding a restricted carboxy-terminal domain of SLC12A2 cause hereditary hearing loss in humans. PLoS Genet 16:e1008643 (2020) PMID:32294086 [DFNA78]
Lu X et al. Whole exome sequencing identifies SCD5 as a novel causative gene for autosomal dominant nonsyndromic deafness. Eur J Med Genet 63:103855 (2020) PMID:31972369 [DFNA79]
Schrauwen I et al. Autosomal Dominantly Inherited GREB1L Variants in Individuals with Profound Sensorineural Hearing Impairment. Genes (Basel) 11:687 (2020) PMID:32585897 [DFNA80]
Li W et al. ELMOD3, a novel causative gene, associated with human autosomal dominant nonsyndromic and progressive hearing loss. Hum Genet 137:329-342 (2018) PMID:29713870 [DFNA81]
Smits JJ et al. De novo and inherited loss-of-function variants of ATP2B2 are associated with rapidly progressive hearing impairment. Hum Genet 138:61-72 (2019) PMID:30535804 [DFNA82]
Cui L et al. Mutations of MAP1B encoding a microtubule-associated phosphoprotein cause sensorineural hearing loss. JCI Insight 5:136046 (2020) PMID:33268592 [DFNA83]
Pater JA et al. Autosomal dominant non-syndromic hearing loss maps to DFNA33 (13q34) and co-segregates with splice and frameshift variants in ATP11A, a phospholipid flippase gene. Hum Genet 141:431-444 (2022) PMID:35278131 [DFNA84]
Bassani S et al. Variants in USP48 encoding ubiquitin hydrolase are associated with autosomal dominant non-syndromic hereditary hearing loss. Hum Mol Genet 30:1785-1796 (2021) PMID:34059922 [DFNA85]
Zhang L et al. THOC1 deficiency leads to late-onset nonsyndromic hearing loss through p53-mediated hair cell apoptosis. PLoS Genet 16:e1008953 (2020) PMID:32776944 [DFNA86]
Su X et al. Phosphatidylinositol 4-kinase beta mutations cause nonsyndromic sensorineural deafness and inner ear malformation. J Genet Genomics 47:618-626 (2020) PMID:33358777 [DFNA87]
Huang S et al. A non-coding variant in 5' untranslated region drove up-regulation of pseudo-kinase EPHA10 and caused non-syndromic hearing loss in humans. Hum Mol Genet 32:720-731 (2023) PMID:36048850 [DFNA88]
Brownstein Z et al. Spectrum of genes for inherited hearing loss in the Israeli Jewish population, including the novel human deafness gene ATOH1. Clin Genet 98:353-364 (2020) PMID:33111345 [DFNA89]
Dantas VGL et al. Characterization of a novel MYO3A missense mutation associated with a dominant form of late onset hearing loss. Sci Rep 8:8706 (2018) PMID:29880844 [DFNA90]
Donaudy F et al. Espin gene (ESPN) mutations associated with autosomal dominant hearing loss cause defects in microvillar elongation or organisation. J Med Genet 43:157-61 (2006) PMID:15930085 [DFNA91]
